Reaction: GDP-alpha-D-mannose:1-phosphatidyl-1D-myo-inositol 2-alpha-D-mannosyltransferase (configuration-retaining)
KEGG reaction R11702

## Equation
GDP-mannose + 1-Phosphatidyl-D-myo-inositol <=> GDP + 2-O-(alpha-D-Mannosyl)-1-phosphatidyl-1D-myo-inositol

## Compounds
- GDP (C00035, C10H15N5O11P2)
- GDP-mannose (C00096, C16H25N5O16P2)
- 1-Phosphatidyl-D-myo-inositol (C01194, C11H17O13PR2)
- 2-O-(alpha-D-Mannosyl)-1-phosphatidyl-1D-myo-inositol (C21606, C17H27O18PR2)

## Substrate-product pairs
- 1-Phosphatidyl-D-myo-inositol / 2-O-(alpha-D-Mannosyl)-1-phosphatidyl-1D-myo-inositol (RC00049)

## Enzymes
- phosphatidyl-myo-inositol alpha-mannosyltransferase (EC 2.4.1.345)

## Orthologs
- phosphatidyl-myo-inositol alpha-mannosyltransferase (pimA, K08256)

## Comment
- Same as: R12038
